Organism: Homo sapiens
Source: PhosphoSitePlus kinase-substrate dataset
Notation: residue and position, then seven residues on each side, with modifiable residues in lower case

Substrates (6):
- BAD (BCL2 associated agonist of cell death): S75 EIRsRHssyPAGtED in Bcl-2_BAD (in vivo)
- IRS1 (insulin receptor substrate 1): S1101 GCRRRHssEtFsStP (in vivo)
- LDHA (lactate dehydrogenase A): S161 PkNrVIGsGCNLDsA (in vivo and in vitro); S319 EEARLkksADtLWGI in Ldh_1_C (in vitro)
- MYC (MYC proto-oncogene, bHLH transcription factor): S308 GHskPPHsPLVLkrC in Myc_N (in vitro)
- PSMD2 (proteasome 26S subunit ubiquitin receptor, non-ATPase 2): S361 ENNrFGGsGsQVDsA (in vivo and in vitro)
- STAT5B (signal transducer and activator of transcription 5B): S731 TyMDQAPsPAVCPQA (in vitro)

Kinase: PIM3 (Pim-3 proto-oncogene, serine/threonine kinase)
